SERPINB6
Organism: Homo sapiens
Identifier: P35237
Protein name: Serpin B6

Regulation collected from pathway and interaction resources:
1. AR (Androgen receptor) regulates transcription of SERPINB6 [HTRIdb; PMID 20610535]
2. HIF1A (Hypoxia-inducible factor 1-alpha) regulates transcription of SERPINB6 [HTRIdb; PMID 19828020]
3. Binding partners, no direction known: F2 [HINT, HPRD; PMID 7548163, 8415716, 9851866]; KLK2 [BioGRID, HPRD, SPIKE; PMID 11745444, 10463585, 16189514]; PLAU [HPRD, SPIKE; PMID 7548163, 16189514]; PROC [HPRD, SPIKE; PMID 7548163, 16189514]

Intercellular roles and location: ecm, intracellular